Curated chemical-gene interactions, Comparative Toxicogenomics Database
Organism: Homo sapiens

The compound results in increased expression of protein:
- BDNF (PMID 35104500)

The compound results in increased expression of protein modified form:
- CREB1 (PMID 35104500)

Interactions in context:
- the compound binds to and results in increased activity of DRD2 protein (PMID 35104500)
- the compound inhibits the reaction [[Tetradecanoylphorbol Acetate co-treated with Calcimycin] results in increased expression of and results in increased activity of HDC protein] (PMID 27553716)

Effects on cell and tissue processes:
- the compound results in decreased cAMP biosynthetic process, in HEK293 Cells (PMID 35104500)
- the compound inhibits the reaction [[Tetradecanoylphorbol Acetate co-treated with Calcimycin] affects cellular calcium ion homeostasis], in Mast Cells, Cell Line (PMID 27553716)
- the compound inhibits the reaction [[Tetradecanoylphorbol Acetate co-treated with Calcimycin] results in increased histamine secretion by mast cell], in Mast Cells, Cell Line (PMID 27553716)

Compound: atractylon (MeSH C046196)
